Curated chemical-gene interactions, Comparative Toxicogenomics Database
Organism: Homo sapiens

Effects on cell and tissue processes:
- the compound inhibits the reaction [RSL3 compound results in increased apoptotic process], in Kidney Tubules, Proximal, Cell Line, Transformed (PMID 30804470)
- the compound inhibits the reaction [erastin results in decreased cellular metabolic process], in Kidney Tubules, Proximal, Cell Line, Transformed (PMID 30804470)
- the compound inhibits the reaction [Cadmium results in increased positive regulation of necrotic cell death], in Cell Line, Tumor (PMID 24824807)
- the compound inhibits the reaction [Cadmium results in increased positive regulation of neuron death], in Cell Line, Tumor (PMID 24824807)

Compound: NecroX-5 (MeSH C574766)
